The Subtilosin (Subtilosin) Family (TC 1.C.84)
==============================================

Transporter Classification Database family. Class 1: Channels/Pores; subclass 1.C: Pore-Forming Toxins (Proteins and Peptides). Superfamily: Circular Bacterial Bacteriocin (CBB) Superfamily. 2 transport systems.

1.C.84.1.1  Leakage-promoting cyclic peptide, Subtilosin (43aas)
Example: Subtilosin of Bacillus subtilis (O07623) [Gram-positive bacteria]
Substrates: molecule
Protein: sboA (O07623) - Subtilosin-A - Bacillus subtilis (strain 168) - 1 TMS - Secreted
Structures: 1PXQ
PMIDs: 9353933, 9384377, 3936839, 10572140, 10809710, 12696888
Pfam: PF11420

1.C.84.1.2  Subilosin A
Example: Subtilosin A of Streptococcus constellatus (Gemella morbillorum) [Firmicutes]
Substrates: molecule
Protein: F9P995 - Bacteriocin subtilosin A - Streptococcus constellatus subsp. pharyngis SK1060 = CCUG 46377